Indoleglycerol phosphate (cpd02210) in ModelSEED biochemistry

formula C11H12NO6P, charge -2, mass 286.0; SMILES O=P([O-])([O-])OC[C@@H](O)[C@@H](O)c1c[nH]c2ccccc12; InChIKey NQEQTYPJSIEPHW-MNOVXSKESA-L

Synonyms: (1S,2R)-1-C-(indol-3-yl)glycerol 3-phosphate; (1S,2R)-1-(1H-indol-3-yl)-3-(phosphonatooxy)propane-1,2-diol; (1S,2R)-1-C-(Indol-3-yl)glycerol 3-phosphate; (2R,3S)-2,3-dihydroxy-3-(1H-indol-3-yl)propyl phosphate; (3-Indolyl)-glycerol phosphate; 1-(indol-3-yl)glycerol 3-phosphate; 1-(indol-3-yl)glycerol-3-P; 1-(indol-3-yl)glycerol-3-phosphate

KEGG C03506; MetaCyc INDOLE-3-GLYCEROL-P; ChEBI 58866; BiGG 3ig3p

Formed in:
- H+ + 1-(2-carboxyphenylamino)-1-deoxyribulose 5-phosphate => H2O + CO2 + Indoleglycerol phosphate (rxn02507, EC 4.1.1.48)
- Glycerol-3-phosphate + indol => 2 H+ + Indoleglycerol phosphate (rxn28251)
- indol + DL-Glyceryl 1-phosphate => 2 H+ + Indoleglycerol phosphate (rxn30790)
- -(o-carboxyphenylamino)-1'-deoxyribulose-5'-phosphate <=> H2O + CO2 + Indoleglycerol phosphate (rxn33993, EC 4.1.1.48)
- Indoleglycerol phosphate [inside] <=> Indoleglycerol phosphate [outside] (rxn34143)
Consumed in:
- Indoleglycerol phosphate <=> Glyceraldehyde3-phosphate + indol (rxn01682, EC 4.1.2.8, 4.2.1.20)
- L-Serine + Indoleglycerol phosphate <=> H2O + L-Tryptophan + Glyceraldehyde3-phosphate (rxn01964, EC 4.2.1.20)
- CO2 + Indoleglycerol phosphate => 1-(2-carboxyphenylamino)-1-deoxyribulose 5-phosphate (rxn30707)
- Geranylgeranyl diphosphate + Indoleglycerol phosphate => PPi + Glyceraldehyde3-phosphate + 3-Geranylgeranylindole (rxn40172)